TRNA modification in Escherichia coli O17:K52:H18 (strain UMN026 / ExPEC)

Class: tRNA modification

Member: tRNA-cytidine(32) 2-sulfurtransferase, gene ttcA (ECUMN_1641), UniProt B7N4F3, EC 2.8.1.-
  cytidine(32) in tRNA + S-sulfanyl-L-cysteinyl-[cysteine desulfurase] + AH2 + ATP => 2-thiocytidine(32) in tRNA + L-cysteinyl-[cysteine desulfurase] + A + AMP + diphosphate + H(+) [RHEA:57048]
  Cofactors: Mg(2+), [4Fe-4S] cluster
  Location: Cytoplasm
  Function: Catalyzes the ATP-dependent 2-thiolation of cytidine in position 32 of tRNA, to form 2-thiocytidine (s(2)C32). The sulfur atoms are provided by the cysteine/cysteine desulfurase (IscS) system.
  Evidence for the pathway: by sequence model
Member: Sulfur carrier protein TusA, gene tusA (ECUMN_3933), UniProt B7NE79
  Location: Cytoplasm
  Function: Sulfur carrier protein involved in sulfur trafficking in the cell. Part of a sulfur-relay system required for 2-thiolation during synthesis of 2-thiouridine of the modified wobble base 5-methylaminomethyl-2-thiouridine (mnm(5)s(2)U) in tRNA. Interacts with IscS and stimulates its cysteine desulfurase activity. Accepts an activated sulfur from IscS, which is then transferred to TusD, and thus determines the direction of sulfur flow from IscS to 2-thiouridine formation. Also appears to be involved in sulfur transfer for the biosynthesis of molybdopterin.
  Evidence for the pathway: by sequence model
